Mechanism Involved in Acute Liver Injury Induced by Intestinal Ischemia-Reperfusion
Mechanism Involved in Acute Liver Injury Induced by Intestinal Ischemia-Reperfusion. Binghui Jin, et al. Front Pharmacol. 2022;13:924695. PMC9185410, F4

Nrf2-ARE signaling pathway.

Automatic matches of the figure's words to Homo sapiens gene names (unchecked): GABPA, NFE2L2, KEAP1, SOD1, SOD2, SOD3, HMOX1, ACAT1, MAT1A
